Vmn1r203 (MGI:MGI:2159674)
GO-CAM causal activity model. Organism: Mus musculus.

Annotated activities:
- Vmn1r203 acts causally upstream of or within response to pheromone [sequence similarity: PMID 11802169]
- Vmn1r203 has pheromone binding [sequence similarity: PMID 11802169]
- Vmn1r203 has pheromone receptor activity [sequence similarity: PMID 11802169]
Other statements:
- Vmn1r203 (located in plasma membrane) [sequence similarity: PMID 11802169]